Kinase: ALK (ALK receptor tyrosine kinase)
Organism: Homo sapiens
Source: PhosphoSitePlus kinase-substrate dataset
Notation: residue and position, then seven residues on each side, with modifiable residues in lower case

Substrates (11):
- ALK (ALK receptor tyrosine kinase): Y1604 tAPGAGHyEDTILkS (in vivo); Y1278 FGMARDIyRAsyyRK in PK_Tyr_Ser-Thr (in vitro)
- ATIC (5-aminoimidazole-4-carboxamide ribonucleotide formyltransferase/IMP cyclohydrolase): Y104 RVVACNLyPFVkTVA in MGS (in vivo)
- CDK9 (cyclin dependent kinase 9): Y19 FCDEVSkyEkLAkIG (in vivo and in vitro)
- ELP3 (elongator acetyltransferase complex subunit 3): Y202 GHtSNNIyEAVkySE in Radical_SAM (in vivo and in vitro)
- GRB2 (growth factor receptor bound protein 2): Y160 QVPQQPtyVQALFDF (in vivo)
- PBK (PDZ binding kinase): Y74 NPICNDHyRsVyQkR in Pkinase (in vivo)
- PTPN11 (protein tyrosine phosphatase non-receptor type 11): Y580 REDsARVyENVGLMQ (in vivo); Y542 sKRkGHEytNIKysL (in vivo)
- SFPQ (splicing factor proline and glutamine rich): Y293 RRPGEktyTQRCRLF (in vivo and in vitro)
- SRCIN1 (SRC kinase signaling inhibitor 1): Y396 LVKGEGLyADPyGLL (in vitro)
- STAT3 (signal transducer and activator of transcription 3): Y705 DPGsAAPyLktKFIC (in vivo)
- VASP (vasodilator stimulated phosphoprotein): Y39 AFSRVQIyHNPtANs in WH1 (in vivo)
